source (SBML model, repository sybila/biodivine-boolean-models)


Species
- TF_space_LMX1A/B_complex: symbol csa1594; levels 0-1; fixed; hgnc 6653; GeneID 4009; UniProt Q8TE12 LMX1A; Ensembl ENSG00000162761; hgnc LMX1A; refseq NM_177398; hgnc 6654; GeneID 4010
- TF_space_PITX3_complex: symbol csa1549; levels 0-1; hgnc PITX3; refseq NM_005029; GeneID 5309; hgnc 9006; UniProt O75364 PITX3; Ensembl ENSG00000107859
- TF_space_FOXA1/2_complex: symbol csa1596; levels 0-1; fixed; GeneID 3170; hgnc FOXA2; UniProt Q9Y261 FOXA2; refseq NM_021784; Ensembl ENSG00000125798; hgnc 5022; hgnc FOXA1; Ensembl ENSG00000129514
- TF_space_NR4A2_complex: symbol csa1548; levels 0-1; Ensembl ENSG00000153234; UniProt P43354 NR4A2; hgnc NR4A2; GeneID 4929; refseq NM_006186; hgnc 7981
- NKX6-1_rna: symbol sa11316; levels 0-1; GeneID 4825; hgnc NKX6-1; refseq NM_006168; hgnc 7839; Ensembl ENSG00000163623; UniProt P78426 NKX6-1
- LMX1A_rna: symbol sa10080; levels 0-1; hgnc 6653; GeneID 4009; UniProt Q8TE12 LMX1A; Ensembl ENSG00000162761; hgnc LMX1A; refseq NM_177398
- VIP_rna: symbol sa9785; levels 0-1; hgnc VIP; Ensembl ENSG00000146469; GeneID 7432; refseq NM_003381; hgnc 12693; UniProt P01282 VIP
- LRRK2: symbol sa11241; levels 0-1; fixed; GeneID 120892; UniProt Q5S007 LRRK2; refseq NM_198578; hgnc 18618; refseq XM_058513; Ensembl ENSG00000188906; hgnc LRRK2
- EN1_rna: symbol sa10087; levels 0-1; hgnc 3342; GeneID 2019; UniProt Q05925 EN1; hgnc EN1; refseq NM_001426; Ensembl ENSG00000163064
- COX5B_rna: symbol sa9777; levels 0-1; refseq NM_001862; GeneID 1329; hgnc 2269; hgnc COX5B; UniProt P10606 COX5B; Ensembl ENSG00000135940
- SNCA: symbol sa11649; levels 0-1; fixed; hgnc 11138; Ensembl ENSG00000145335; hgnc SNCA; refseq NM_000345; UniProt P37840 SNCA; GeneID 6622
- PIAS4: symbol sa11648; levels 0-1; fixed; GeneID 51588; hgnc 17002; refseq NM_015897; hgnc PIAS4; UniProt Q8N2W9 PIAS4; Ensembl ENSG00000105229
- RET_rna: symbol sa9780; levels 0-1; GeneID 5979; hgnc 9967; hgnc RET; Ensembl ENSG00000165731; refseq NM_020975; UniProt P07949 RET
- NCOR2: symbol sa10259; levels 0-1; fixed; hgnc NCOR2; refseq NM_006312; UniProt Q9Y618 NCOR2; Ensembl ENSG00000196498; hgnc 7673; GeneID 9612
- DDC_rna: symbol sa9782; levels 0-1; hgnc 2719; GeneID 1644; Ensembl ENSG00000132437; refseq NM_000790; hgnc DDC; UniProt P20711 DDC
- TFEB_rna: symbol sa10077; levels 0-1; hgnc TFEB; hgnc 11753; refseq NM_001167827; Ensembl ENSG00000112561; GeneID 7942; UniProt P19484 TFEB
- RXRA: symbol sa11651; levels 0-1; UniProt P19793 RXRA; Ensembl ENSG00000186350; hgnc 10477; refseq NM_002957; GeneID 6256; hgnc RXRA
- GDNF_rna: symbol sa5942; levels 0-1; hgnc 4232; Ensembl ENSG00000168621; GeneID 2668; UniProt P39905 GDNF; hgnc GDNF; refseq NM_000514
- CFLAR_rna: symbol sa9771; levels 0-1; GeneID 8837; UniProt O15519 CFLAR; hgnc 1876; Ensembl ENSG00000003402; hgnc CFLAR; refseq NM_003879
- KIF1A_rna: symbol sa10072; levels 0-1; GeneID 547; hgnc 888; hgnc KIF1A; refseq NM_138483; Ensembl ENSG00000130294; UniProt Q12756 KIF1A
- COX8A_rna: symbol sa9775; levels 0-1; UniProt P10176 COX8A; GeneID 1351; refseq NM_004074; hgnc COX8A; hgnc 2294; Ensembl ENSG00000176340
- PIN1: symbol sa6022; levels 0-1; fixed; Ensembl ENSG00000127445; hgnc 8988; GeneID 5300; refseq NM_006221; hgnc PIN1; UniProt Q13526 PIN1
- TH_rna: symbol sa11655; levels 0-1; UniProt P07101 TH; hgnc TH; refseq NM_000360; GeneID 7054; hgnc 11782; Ensembl ENSG00000180176
- ALDH1A1_rna: symbol sa10094; levels 0-1; hgnc 402; GeneID 216; UniProt P00352 ALDH1A1; Ensembl ENSG00000165092; hgnc ALDH1A1; refseq NM_000689
- ADCYAP1_rna: symbol sa9772; levels 0-1; hgnc ADCYAP1; Ensembl ENSG00000141433; GeneID 116; hgnc 241; UniProt P18509 ADCYAP1; refseq NM_001117
- mitochondrial_space_biogenesis_phenotype: symbol sa9778; levels 0-1; GO:0007005
- PBX1: symbol sa11315; levels 0-1; fixed; refseq NM_002585; hgnc 8632; GeneID 5087; UniProt P40424 PBX1; hgnc PBX1; Ensembl ENSG00000185630
- retinoic_space_acid_simple_molecule: symbol sa11652; levels 0-1; fixed; CHEBI:26536
- retinoic_space_acid_space_synthesis_phenotype: symbol sa11693; levels 0-1; GO:0002138
- DCTN1_rna: symbol sa10073; levels 0-1; hgnc DCTN1; Ensembl ENSG00000204843; GeneID 1639; hgnc 2711; UniProt Q14203 DCTN1; refseq NM_004082
- DRD2_rna: symbol sa9784; levels 0-1; hgnc DRD2; hgnc 3023; refseq NM_000795; UniProt P14416 DRD2; GeneID 1813; Ensembl ENSG00000149295
- COX5A_rna: symbol sa9776; levels 0-1; Ensembl ENSG00000178741; GeneID 9377; refseq NM_004255; hgnc 2267; UniProt P20674 COX5A; hgnc COX5A
- SLC6A3_rna: symbol sa11281; levels 0-1; UniProt Q01959 SLC6A3; refseq NM_001044; hgnc 11049; GeneID 6531; hgnc SLC6A3; Ensembl ENSG00000142319
- DYNC1H1_rna: symbol sa10074; levels 0-1; refseq NM_001376; hgnc DYNC1H1; GeneID 1778; hgnc 2961; UniProt Q14204 DYNC1H1; Ensembl ENSG00000197102
- EN1: symbol sa11653; levels 0-1; hgnc 3342; GeneID 2019; UniProt Q05925 EN1; hgnc EN1; refseq NM_001426; Ensembl ENSG00000163064
- PRKAA2_rna: symbol sa9770; levels 0-1; UniProt P54646 PRKAA2; refseq NM_006252; hgnc PRKAA2; GeneID 5563; hgnc 9377; Ensembl ENSG00000162409
- PARK7: symbol sa8822; levels 0-1; hgnc 16369; hgnc PARK7; Ensembl ENSG00000116288; refseq NM_007262; GeneID 11315; UniProt Q99497 PARK7
- SLC18A2_rna: symbol sa9781; levels 0-1; UniProt Q05940 SLC18A2; hgnc SLC18A2; refseq NM_003054; Ensembl ENSG00000165646; GeneID 6571; hgnc 10935
- SESN3_rna: symbol sa9769; levels 0-1; hgnc 23060; UniProt P58005 SESN3; Ensembl ENSG00000149212; hgnc SESN3; GeneID 143686; refseq NM_144665
- PITX3_rna: symbol sa5936; levels 0-1; hgnc PITX3; refseq NM_005029; GeneID 5309; hgnc 9006; UniProt O75364 PITX3; Ensembl ENSG00000107859
- SFPQ: symbol sa8825; levels 0-1; hgnc SFPQ; UniProt P23246 SFPQ; Ensembl ENSG00000116560; hgnc 10774; refseq NM_005066; GeneID 6421
- BDNF_rna: symbol sa10258; levels 0-1; Ensembl ENSG00000176697; hgnc 1033; hgnc BDNF; GeneID 627; UniProt P23560 BDNF; refseq NM_170735
- KLC1_rna: symbol sa10071; levels 0-1; hgnc KLC1; UniProt Q07866 KLC1; hgnc 6387; Ensembl ENSG00000126214; refseq NM_005552; GeneID 3831
- FOXO1_rna: symbol sa10079; levels 0-1; hgnc 3819; Ensembl ENSG00000150907; refseq NM_002015; GeneID 2308; hgnc FOXO1; UniProt Q12778 FOXO1
- dopamine_space_metabolism_phenotype: symbol sa9787; levels 0-1; GO:0042417
- COX6A1_rna: symbol sa9779; levels 0-1; GeneID 1337; hgnc 2277; hgnc COX6A1; refseq NM_004373; Ensembl ENSG00000111775; UniProt P12074 COX6A1
- SOD1_rna: symbol sa9773; levels 0-1; refseq NM_000454; UniProt P00441 SOD1; Ensembl ENSG00000142168; hgnc 11179; hgnc SOD1; GeneID 6647
- MAP1B_rna: symbol sa10075; levels 0-1; Ensembl ENSG00000131711; GeneID 4131; UniProt P46821 MAP1B; refseq NM_005909; hgnc 6836; hgnc MAP1B
- FOXO3_rna: symbol sa10078; levels 0-1; refseq NM_001455; Ensembl ENSG00000118689; UniProt O43524 FOXO3; GeneID 2309; hgnc FOXO3; hgnc 3821
- autophagy_phenotype: symbol sa11662; levels 0-1; GO:0006914
- PITX3: symbol sa11650; levels 0-1; hgnc PITX3; refseq NM_005029; GeneID 5309; hgnc 9006; UniProt O75364 PITX3; Ensembl ENSG00000107859
- NR4A2_nucleus: symbol sa8823; levels 0-1; Ensembl ENSG00000153234; UniProt P43354 NR4A2; hgnc NR4A2; GeneID 4929; refseq NM_006186; hgnc 7981
- FOXA2: symbol sa10095; levels 0-1; fixed; GeneID 3170; hgnc FOXA2; UniProt Q9Y261 FOXA2; refseq NM_021784; Ensembl ENSG00000125798; hgnc 5022
- neuron_space_survival_phenotype: symbol sa11657; levels 0-1; GO:0043524
- pacemaking_space_activity_phenotype: symbol sa11660; levels 0-1
- KCNJ6_rna: symbol sa11659; levels 0-1; hgnc 6267; refseq NM_002240; UniProt P48051 KCNJ6; hgnc KCNJ6; Ensembl ENSG00000157542; GeneID 3763
- GCH1_rna: symbol sa11654; levels 0-1; UniProt P30793 GCH1; refseq NM_000161; hgnc GCH1; hgnc 4193; Ensembl ENSG00000131979; GeneID 2643
- MIR133B_rna: symbol sa10092; levels 0-1; Ensembl ENSG00000199080; hgnc 31759; hgnc MIR133B; refseq NR_029903; GeneID 442890
- NR4A2_rna: symbol sa10082; levels 0-1; Ensembl ENSG00000153234; UniProt P43354 NR4A2; hgnc NR4A2; GeneID 4929; refseq NM_006186; hgnc 7981
- NR4A2_nucleus: symbol sa6075; levels 0-1; fixed; Ensembl ENSG00000153234; UniProt P43354 NR4A2; hgnc NR4A2; GeneID 4929; refseq NM_006186; hgnc 7981
- RGS6_rna: symbol sa11658; levels 0-1; UniProt P49758 RGS6; Ensembl ENSG00000182732; hgnc 10002; GeneID 9628; hgnc RGS6; refseq NM_001204416
- NRF1_rna: symbol sa11663; levels 0-1; hgnc 7996; hgnc NRF1; GeneID 4899; refseq NM_001040110; UniProt Q16656 NRF1; Ensembl ENSG00000106459
- axonal_space_transport_phenotype: symbol sa10088; levels 0-1; GO:0008088
- NDUFB8_rna: symbol sa9774; levels 0-1; GeneID 4714; Ensembl ENSG00000166136; hgnc 7703; refseq NM_005004; UniProt O95169 NDUFB8; hgnc NDUFB8
- LMX1B_rna: symbol sa10081; levels 0-1; hgnc 6654; GeneID 4010; hgnc LMX1B; Ensembl ENSG00000136944; refseq NM_001174146; UniProt O60663 LMX1B

Logical rules
- TF_space_PITX3_complex: level 1 if sa11241 = 0 or sa11315 = 1; otherwise 0
   inputs: LRRK2 (inhibits), PBX1 (activates)
   PMID 26123485, PMID 27354364
- TF_space_NR4A2_complex: level 1 if (sa11650 = 1 or sa6022 = 1 or sa10095 = 1 or sa11651 = 1) and sa6075 = 1 and sa11648 = 0 and sa10259 = 0 and sa11649 = 0; otherwise 0
   inputs: NR4A2_nucleus (sa6075) (activates), PIAS4 (inhibits), NCOR2 (inhibits), SNCA (inhibits), PITX3 (activates), PIN1 (activates), FOXA2 (activates), RXRA (activates)
   PMID 28348207, PMID 19144721, PMID 16731528, PMID 20049900, PMID 22789442, PMID 24874548
- NKX6-1_rna: level 1 if csa1596 = 1; otherwise 0
   inputs: TF_space_FOXA1/2_complex (activates)
   PMID 20035737
- LMX1A_rna: level 1 if csa1596 = 1; otherwise 0
   inputs: TF_space_FOXA1/2_complex (activates)
   PMID 19607821, PMID 25249938
- VIP_rna: level 1 if csa1548 = 1; otherwise 0
   inputs: TF_space_NR4A2_complex (activates)
   PMID 19144721
- EN1_rna: level 1 if csa1596 = 1; otherwise 0
   inputs: TF_space_FOXA1/2_complex (activates)
   PMID 26283356, PMID 25249938
- COX5B_rna: level 1 if csa1548 = 1; otherwise 0
   inputs: TF_space_NR4A2_complex (activates)
   PMID 23341612
- RET_rna: level 1 if csa1548 = 1; otherwise 0
   inputs: TF_space_NR4A2_complex (activates)
   PMID 23220632, PMID 26555190, PMID 16243425, PMID 26490873
- DDC_rna: level 1 if csa1548 = 1 or csa1596 = 1; otherwise 0
   inputs: TF_space_NR4A2_complex (activates), TF_space_FOXA1/2_complex (activates)
   PMID 16243425, PMID 26283356, PMID 25249938
- TFEB_rna: level 1 if csa1594 = 1; otherwise 0
   inputs: TF_space_LMX1A/B_complex (activates)
   PMID 23610405, PMID 26007211
- RXRA: level 1 if sa11652 = 1; otherwise 0
   inputs: retinoic_space_acid_simple_molecule (activates)
   PMID 22069189, PMID 17592014, PMID 25798108
- GDNF_rna: level 1 if csa1549 = 1; otherwise 0
   inputs: TF_space_PITX3_complex (activates)
   PMID 21900559, PMID 19754401, PMID 25501001
- CFLAR_rna: level 1 if csa1548 = 1; otherwise 0
   inputs: TF_space_NR4A2_complex (activates)
   PMID 20566846
- KIF1A_rna: level 1 if csa1594 = 1; otherwise 0
   inputs: TF_space_LMX1A/B_complex (activates)
   PMID 25915474
- COX8A_rna: level 1 if csa1548 = 1; otherwise 0
   inputs: TF_space_NR4A2_complex (activates)
   PMID 23341612
- TH_rna: level 1 if csa1548 = 1 or csa1596 = 1 or csa1549 = 1 or sa8825 = 0; otherwise 0
   inputs: TF_space_NR4A2_complex (activates), TF_space_FOXA1/2_complex (activates), TF_space_PITX3_complex (activates), SFPQ (inhibits)
   PMID 23341612, PMID 16243425, PMID 26283356, PMID 25249938, PMID 19754401, PMID 16731528
- ALDH1A1_rna: level 1 if csa1548 = 1 or csa1596 = 1 or csa1549 = 1; otherwise 0
   inputs: TF_space_NR4A2_complex (activates), TF_space_FOXA1/2_complex (activates), TF_space_PITX3_complex (activates)
   PMID 19144721, PMID 26283356, PMID 25249938, PMID 22069189, PMID 19144721, PMID 25501001
- ADCYAP1_rna: level 1 if csa1548 = 1; otherwise 0
   inputs: TF_space_NR4A2_complex (activates)
   PMID 20566846
- mitochondrial_space_biogenesis_phenotype: level 1 if sa9776 = 1 or sa9774 = 1 or sa9779 = 1 or sa9777 = 1 or sa9775 = 1; otherwise 0
   inputs: COX5A_rna (activates), NDUFB8_rna (activates), COX6A1_rna (activates), COX5B_rna (activates), COX8A_rna (activates)
   PMID 21179059, PMID 21179059, PMID 21179059, PMID 21179059, PMID 21179059
- retinoic_space_acid_space_synthesis_phenotype: level 1 if sa10094 = 1 or sa10094 = 1; otherwise 0
   inputs: ALDH1A1_rna (activates)
   PMID 22069189, PMID 17592014, PMID 22069189, PMID 17592014
- DCTN1_rna: level 1 if csa1594 = 1; otherwise 0
   inputs: TF_space_LMX1A/B_complex (activates)
   PMID 25915474
- DRD2_rna: level 1 if csa1548 = 1 or csa1596 = 1 or csa1549 = 1; otherwise 0
   inputs: TF_space_NR4A2_complex (activates), TF_space_FOXA1/2_complex (activates), TF_space_PITX3_complex (activates)
   PMID 19144721, PMID 26283356, PMID 25501001
- COX5A_rna: level 1 if csa1548 = 1; otherwise 0
   inputs: TF_space_NR4A2_complex (activates)
   PMID 23341612
- SLC6A3_rna: level 1 if csa1596 = 1 or csa1549 = 1 or csa1548 = 1; otherwise 0
   inputs: TF_space_FOXA1/2_complex (activates), TF_space_PITX3_complex (activates), TF_space_NR4A2_complex (activates)
   PMID 26283356, PMID 19780901, PMID 22069189, PMID 26123485, PMID 16243425
- DYNC1H1_rna: level 1 if csa1594 = 1; otherwise 0
   inputs: TF_space_LMX1A/B_complex (activates)
   PMID 25915474
- EN1: level 1 if csa1549 = 0; otherwise 0
   inputs: TF_space_PITX3_complex (inhibits)
   PMID 22069189, PMID 23863478
- PRKAA2_rna: level 1 if csa1548 = 1; otherwise 0
   inputs: TF_space_NR4A2_complex (activates)
   PMID 20566846
- PARK7: level 1 if sa11648 = 1; otherwise 0
   inputs: PIAS4 (activates)
   PMID 15976810
- SLC18A2_rna: level 1 if csa1548 = 1 or csa1549 = 1 or csa1596 = 1; otherwise 0
   inputs: TF_space_NR4A2_complex (activates), TF_space_PITX3_complex (activates), TF_space_FOXA1/2_complex (activates)
   PMID 23341612, PMID 16243425, PMID 19780901, PMID 22069189, PMID 26123485, PMID 25501001
- SESN3_rna: level 1 if csa1548 = 1; otherwise 0
   inputs: TF_space_NR4A2_complex (activates)
   PMID 20566846
- PITX3_rna: level 1 if csa1548 = 1; otherwise 0
   inputs: TF_space_NR4A2_complex (activates)
   PMID 22363463
- SFPQ: level 1 if sa8822 = 0; otherwise 0
   inputs: PARK7 (inhibits)
   PMID 16731528
- BDNF_rna: level 1 if csa1548 = 1 or csa1549 = 1; otherwise 0
   inputs: TF_space_NR4A2_complex (activates), TF_space_PITX3_complex (activates)
   PMID 22294685, PMID 21900559, PMID 19754401, PMID 25501001
- KLC1_rna: level 1 if csa1594 = 1; otherwise 0
   inputs: TF_space_LMX1A/B_complex (activates)
   PMID 25915474
- FOXO1_rna: level 1 if csa1594 = 1; otherwise 0
   inputs: TF_space_LMX1A/B_complex (activates)
   PMID 25915474
- dopamine_space_metabolism_phenotype: level 1 if sa9781 = 1 or sa9782 = 1 or sa9784 = 1 or sa11281 = 1 or sa11654 = 1 or sa9781 = 1 or sa9782 = 1 or sa9784 = 1 or sa10094 = 1 or sa11281 = 1 or sa11655 = 1 or sa11655 = 1 or sa10094 = 1; otherwise 0
   inputs: SLC18A2_rna (activates), DDC_rna (activates), DRD2_rna (activates), SLC6A3_rna (activates), GCH1_rna (activates), ALDH1A1_rna (activates), TH_rna (activates)
   PMID 16243425, PMID 16243425, PMID 16243425, PMID 16243425, PMID 22194714, PMID 17394463
- COX6A1_rna: level 1 if csa1548 = 1; otherwise 0
   inputs: TF_space_NR4A2_complex (activates)
   PMID 23341612
- SOD1_rna: level 1 if csa1548 = 1; otherwise 0
   inputs: TF_space_NR4A2_complex (activates)
   PMID 23341612, PMID 20566846
- MAP1B_rna: level 1 if csa1594 = 1; otherwise 0
   inputs: TF_space_LMX1A/B_complex (activates)
   PMID 25915474
- FOXO3_rna: level 1 if csa1594 = 1; otherwise 0
   inputs: TF_space_LMX1A/B_complex (activates)
   PMID 25915474
- autophagy_phenotype: level 1 if sa10077 = 1; otherwise 0
   inputs: TFEB_rna (activates)
   PMID 23610405, PMID 26007211
- PITX3: level 1 if sa5936 = 1 and sa10092 = 0; otherwise 0
   inputs: PITX3_rna (activates), MIR133B_rna (inhibits)
   PMID 19754401, PMID 17761882
- NR4A2_nucleus (sa8823): level 1 if sa6075 = 1 and sa11648 = 1; otherwise 0
   inputs: NR4A2_nucleus (sa6075) (activates), PIAS4 (activates)
   PMID 23358114
- neuron_space_survival_phenotype: level 1 if sa10258 = 1 or sa5942 = 1 or sa10258 = 1 or sa9780 = 1; otherwise 0
   inputs: BDNF_rna (activates), GDNF_rna (activates), RET_rna (activates)
   PMID 21900559, PMID 19754401, PMID 19754401, PMID 22294685, PMID 23220632, PMID 26555190
- pacemaking_space_activity_phenotype: level 1 if sa11659 = 1; otherwise 0
   inputs: KCNJ6_rna (activates)
   PMID 26431946
- KCNJ6_rna: level 1 if csa1549 = 1; otherwise 0
   inputs: TF_space_PITX3_complex (activates)
   PMID 26431946, PMID 15691706
- GCH1_rna: level 1 if csa1548 = 1; otherwise 0
   inputs: TF_space_NR4A2_complex (activates)
   PMID 22194714, PMID 17394463
- MIR133B_rna: level 1 if csa1549 = 1; otherwise 0
   inputs: TF_space_PITX3_complex (activates)
   PMID 19754401
- NR4A2_rna: level 1 if csa1594 = 1 or csa1596 = 1; otherwise 0
   inputs: TF_space_LMX1A/B_complex (activates), TF_space_FOXA1/2_complex (activates)
   PMID 25915474, PMID 26283356, PMID 23637192, PMID 25249938
- RGS6_rna: level 1 if csa1549 = 1; otherwise 0
   inputs: TF_space_PITX3_complex (activates)
   PMID 25501001
- NRF1_rna: level 1 if csa1594 = 1; otherwise 0
   inputs: TF_space_LMX1A/B_complex (activates)
   PMID 27407143
- axonal_space_transport_phenotype: level 1 if sa10072 = 1 or sa10075 = 1 or sa10071 = 1 or sa10074 = 1 or sa10073 = 1; otherwise 0
   inputs: KIF1A_rna (activates), MAP1B_rna (activates), KLC1_rna (activates), DYNC1H1_rna (activates), DCTN1_rna (activates)
   PMID 25915474, PMID 25915474, PMID 25915474, PMID 25915474, PMID 25915474
- NDUFB8_rna: level 1 if csa1548 = 1; otherwise 0
   inputs: TF_space_NR4A2_complex (activates)
   PMID 23341612
- LMX1B_rna: level 1 if csa1596 = 1; otherwise 0
   inputs: TF_space_FOXA1/2_complex (activates)
   PMID 19607821, PMID 25249938